Reaction: L-proline (MNXM114) + glycine (MNXM29) = L-prolinylglycine (MNXM739963) + H2O (WATER)
Not balanced or not checked.
Compounds:
- L-proline (MNXM114; chebi:60039), C5H9NO2, charge 0, SMILES O=C([O-])[C@@H]1CCC[NH2+]1
- glycine (MNXM29; chebi:57305), C2H5NO2, charge 0, SMILES [NH3+]CC(=O)[O-]
- L-prolinylglycine (MNXM739963; metacycM:CPD0-2182), C7H14N2O3, charge 0, SMILES O=C(O)CNOC[C@@H]1CCCN1
- H2O (WATER; mnx:WATER), H2O, charge 0, SMILES [H]O[H]

The same reaction in each source database:
- ModelSEED: H2O + L-Prolinylglycine = Glycine + 2 H+ + L-Proline

Names: aminopeptidase (pro-gly); AMPTASEPG; membrane alanyl aminopeptidase
EC numbers: 3.4.11.2 (membrane alanyl aminopeptidase)
Source identifiers: ModelSEED rxn08133
MetaNetX MNXR152983
